Afatinib
Canis lupus, Comparative Toxicogenomics Database, MeSH D000077716

Effects on cell and tissue processes:
- Afatinib results in increased positive regulation of serotonin secretion, in Ileum, Organoids (PMID 39643203)
